MNXR121889: DIMBOA-glucoside 4-O-methyltransferase

Reaction: S-adenosyl-L-homocysteine (MNXM1102167) + HMDBOA-glucoside (MNXM18506) + H(+) (MNXM1) = S-adenosyl-L-methionine (MNXM1363767) + DIMBOA beta-D-glucoside (MNXM7309)
Mass and charge balanced.
Compounds:
- S-adenosyl-L-homocysteine (MNXM1102167; chebi:57856), C14H20N6O5S, charge 0, SMILES NC1=NC=NC2=C1N=CN2[C@@H]1O[C@H](CSCC[C@H]([NH3+])C(=O)[O-])[C@@H](O)[C@H]1O
- HMDBOA-glucoside (MNXM18506; chebi:173102), C16H21NO10, charge 0, SMILES COC1=CC2=C(C=C1)N(OC)C(=O)C(O[C@@H]1O[C@H](CO)[C@@H](O)[C@H](O)[C@H]1O)O2
- H(+) (MNXM1; mnx:PROTON), H, charge 1, SMILES [H+]
- S-adenosyl-L-methionine (MNXM1363767; chebi:59789), C15H23N6O5S, charge 1, SMILES C[S+](CC[C@H]([NH3+])C(=O)[O-])C[C@H]1O[C@@H](N2C=NC3=C2N=CN=C3N)[C@H](O)[C@@H]1O
- DIMBOA beta-D-glucoside (MNXM7309; chebi:37573), C15H19NO10, charge 0, SMILES COC1=CC2=C(C=C1)N(O)C(=O)[C@@H](O[C@@H]1O[C@H](CO)[C@@H](O)[C@H](O)[C@H]1O)O2
EC numbers: 2.1.1.-; 2.1.1.M65

The same reaction in each source database:
- MetaCyc RXN-7061: S-adenosyl-L-methionine + DIMBOA-beta-D-glucoside => H+ + HMDBOA-glucoside + S-adenosyl-L-homocysteine
- ModelSEED rxn24229 (DIMBOA-glucoside 4-O-methyltransferase; RXN-7061.c): S-Adenosyl-L-methionine + (2R)-4-hydroxy-7-methoxy-3-oxo-3,4-dihydro-2H-1,4-benzoxazin-2-yl beta-D-glucopyranoside = S-Adenosyl-homocysteine + H+ + 2-(2-hydroxy-7-methoxy-1,4-benzoxazin-3-one)-beta-D-glucopyranose
